# thebaine,2-oxoglutarate:oxygen oxidoreductase (3-O-demethylating)
KEGG reaction R05127

## Equation
Thebaine + 2-Oxoglutarate + Oxygen <=> Oripavine + Formaldehyde + Succinate + CO2

## Compounds
- Oxygen (C00007, O2)
- CO2 (C00011, CO2)
- 2-Oxoglutarate (C00026, C5H6O5)
- Succinate (C00042, C4H6O4)
- Formaldehyde (C00067, CH2O)
- Thebaine (C06173, C19H21NO3)
- Oripavine (C06175, C18H19NO3)

## Substrate-product pairs
- Thebaine / Oripavine (RC00392)
- Formaldehyde / Thebaine (RC01533)

## Pathways
- Isoquinoline alkaloid biosynthesis (map00950)
- Metabolic pathways (map01100)
- Biosynthesis of secondary metabolites (map01110)

## Modules
- Morphine biosynthesis, (S)-reticuline => morphine (M00944)

## Enzymes
- codeine 3-O-demethylase (EC 1.14.11.32)

## Orthologs
- codeine 3-O-demethylase (CODM, K14975)
